Tasonermin (INN)
KEGG drug D08562
Also called: Beromun (TN)

Properties:
  Formula: C778H1225N215O231S2
  Exact mass: 17340.0160
  Mol weight: 17350.49

Efficacy:
  Antineoplastic

Targets:
  TNFRSF1 (CD120)

Pathways of the targets:
  Cytokine-cytokine receptor interaction (hsa04060)
  NF-kappa B signaling pathway (hsa04064)
  TNF signaling pathway (hsa04668)

Classification:
  Anatomical Therapeutic Chemical (ATC) classification > L ANTINEOPLASTIC AND IMMUNOMODULATING AGENTS > L03 IMMUNOSTIMULANTS > L03A IMMUNOSTIMULANTS > L03AX Other immunostimulants > L03AX11 Tasonermin
  Target-based classification of drugs > Signaling molecules and receptors > Cytokine receptors > Tumor necrosis factor receptors > TNFRSF1 (CD120)
  New drug approvals in Europe [br08329.html] > European public assessment reports (EPAR) authorised medicine

Comment:
  recombinant human TNF-alpha
  ATC code: L03AX11

Cross-references:
  CAS: 94948-59-1
  PubChem: 96025247
